An enzyme

Reaction
  (1) beta-amyrin + [reduced NADPH---hemoprotein reductase] + O2 = 24-hydroxy-beta-amyrin + [oxidized NADPH---hemoprotein reductase] + H2O
  (2) sophoradiol + [reduced NADPH---hemoprotein reductase] + O2 = 24-hydroxysophoradiol + [oxidized NADPH---hemoprotein reductase] + H2O

Reactions in KEGG
  beta-Amyrin + [Reduced NADPH---hemoprotein reductase] + Oxygen <=> 24-Hydroxy-beta-amyrin + [Oxidized NADPH---hemoprotein reductase] + H2O (R09604)
  Sophoradiol + [Reduced NADPH---hemoprotein reductase] + Oxygen <=> Soyasapogenol B + [Oxidized NADPH---hemoprotein reductase] + H2O (R09605)

Substrates
  beta-amyrin; [reduced NADPH---hemoprotein reductase]; O2; sophoradiol

Products
  24-hydroxy-beta-amyrin; [oxidized NADPH---hemoprotein reductase]; H2O; 24-hydroxysophoradiol

Pathways
  Sesquiterpenoid and triterpenoid biosynthesis (map00909)
  Biosynthesis of secondary metabolites (map01110)

This enzyme is beta-amyrin 24-hydroxylase.
EC 1.14.14.134
Class: Oxidoreductases > Acting on paired donors, with incorporation or reduction of molecular oxygen > With reduced flavin or flavoprotein as one donor, and incorporation of one atom of oxygen into the other donor
Systematic name: beta-amyrin,[reduced NADPH---hemoprotein reductase]:oxygen oxidoreductase (24-hydroxylating)
Also called: sophoradiol 24-hydroxylase; CYP93E1

Comment
  A cytochrome P-450 (heme-thiolate) protein. Found in plants and participates in the biosynthesis of soybean saponins.

Orthologs
  beta-amyrin 24-hydroxylase (CYP93E1, K15814)

History
  EC 1.14.14.134 created 2011 as EC 1.14.99.43, transferred 2018 to EC 1.14.14.134

References
  Shibuya M et al. Identification of beta-amyrin and sophoradiol 24-hydroxylase by expressed sequence tag mining and functional expression assay. FEBS J 273:948-59 (2006) PMID:16478469
